Curated chemical-gene interactions, Comparative Toxicogenomics Database (part 106 of 110)
Organism: Homo sapiens

- [NOG protein co-treated with Valproic Acid co-treated with the compound co-treated with 4-(5-benzo(1,3)dioxol-5-yl-4-pyridin-2-yl-1H-imidazol-2-yl)benzamide] results in increased expression of TES mRNA (PMID 27188386)
- [NOG protein co-treated with Valproic Acid co-treated with the compound co-treated with 4-(5-benzo(1,3)dioxol-5-yl-4-pyridin-2-yl-1H-imidazol-2-yl)benzamide] results in increased expression of TEX14 mRNA (PMID 27188386)
- [NOG protein co-treated with Valproic Acid co-treated with the compound co-treated with 4-(5-benzo(1,3)dioxol-5-yl-4-pyridin-2-yl-1H-imidazol-2-yl)benzamide] results in increased expression of TEX15 mRNA (PMID 27188386)
- [NOG protein co-treated with Valproic Acid co-treated with the compound co-treated with 4-(5-benzo(1,3)dioxol-5-yl-4-pyridin-2-yl-1H-imidazol-2-yl)benzamide] results in increased expression of TEX261 mRNA (PMID 27188386)
- [NOG protein co-treated with Valproic Acid co-treated with the compound co-treated with 4-(5-benzo(1,3)dioxol-5-yl-4-pyridin-2-yl-1H-imidazol-2-yl)benzamide] results in increased expression of TEX41 mRNA (PMID 27188386)
- [NOG protein co-treated with Valproic Acid co-treated with the compound co-treated with 4-(5-benzo(1,3)dioxol-5-yl-4-pyridin-2-yl-1H-imidazol-2-yl)benzamide] results in increased expression of TEX9 mRNA (PMID 27188386)
- [NOG protein co-treated with Valproic Acid co-treated with the compound co-treated with 4-(5-benzo(1,3)dioxol-5-yl-4-pyridin-2-yl-1H-imidazol-2-yl)benzamide] results in increased expression of TFAP2A mRNA (PMID 27188386)
- [NOG protein co-treated with Valproic Acid co-treated with the compound co-treated with 4-(5-benzo(1,3)dioxol-5-yl-4-pyridin-2-yl-1H-imidazol-2-yl)benzamide] results in increased expression of TFAP2B mRNA (PMID 27188386)
- [NOG protein co-treated with Valproic Acid co-treated with the compound co-treated with 4-(5-benzo(1,3)dioxol-5-yl-4-pyridin-2-yl-1H-imidazol-2-yl)benzamide] results in increased expression of TFAP2C mRNA (PMID 27188386)
- [NOG protein co-treated with Valproic Acid co-treated with the compound co-treated with 4-(5-benzo(1,3)dioxol-5-yl-4-pyridin-2-yl-1H-imidazol-2-yl)benzamide] results in increased expression of TFCP2L1 mRNA (PMID 27188386)
- [NOG protein co-treated with Valproic Acid co-treated with the compound co-treated with 4-(5-benzo(1,3)dioxol-5-yl-4-pyridin-2-yl-1H-imidazol-2-yl)benzamide] results in increased expression of TFEB mRNA (PMID 27188386)
- [NOG protein co-treated with Valproic Acid co-treated with the compound co-treated with 4-(5-benzo(1,3)dioxol-5-yl-4-pyridin-2-yl-1H-imidazol-2-yl)benzamide] results in increased expression of TFPI2 mRNA (PMID 27188386)
- [NOG protein co-treated with Valproic Acid co-treated with the compound co-treated with 4-(5-benzo(1,3)dioxol-5-yl-4-pyridin-2-yl-1H-imidazol-2-yl)benzamide] results in increased expression of TFR2 mRNA (PMID 27188386)
- [NOG protein co-treated with Valproic Acid co-treated with the compound co-treated with 4-(5-benzo(1,3)dioxol-5-yl-4-pyridin-2-yl-1H-imidazol-2-yl)benzamide] results in increased expression of TGFB1I1 mRNA (PMID 27188386)
- [NOG protein co-treated with Valproic Acid co-treated with the compound co-treated with 4-(5-benzo(1,3)dioxol-5-yl-4-pyridin-2-yl-1H-imidazol-2-yl)benzamide] results in increased expression of TGFB2 mRNA (PMID 27188386)
- [NOG protein co-treated with Valproic Acid co-treated with the compound co-treated with 4-(5-benzo(1,3)dioxol-5-yl-4-pyridin-2-yl-1H-imidazol-2-yl)benzamide] results in increased expression of TGM2 mRNA (PMID 27188386)
- [NOG protein co-treated with Valproic Acid co-treated with the compound co-treated with 4-(5-benzo(1,3)dioxol-5-yl-4-pyridin-2-yl-1H-imidazol-2-yl)benzamide] results in increased expression of THBS1 mRNA (PMID 27188386)
- [NOG protein co-treated with Valproic Acid co-treated with the compound co-treated with 4-(5-benzo(1,3)dioxol-5-yl-4-pyridin-2-yl-1H-imidazol-2-yl)benzamide] results in increased expression of THBS2 mRNA (PMID 27188386)
- [NOG protein co-treated with Valproic Acid co-treated with the compound co-treated with 4-(5-benzo(1,3)dioxol-5-yl-4-pyridin-2-yl-1H-imidazol-2-yl)benzamide] results in increased expression of THPO mRNA (PMID 27188386)
- [NOG protein co-treated with Valproic Acid co-treated with the compound co-treated with 4-(5-benzo(1,3)dioxol-5-yl-4-pyridin-2-yl-1H-imidazol-2-yl)benzamide] results in increased expression of THRB mRNA (PMID 27188386)
- [NOG protein co-treated with Valproic Acid co-treated with the compound co-treated with 4-(5-benzo(1,3)dioxol-5-yl-4-pyridin-2-yl-1H-imidazol-2-yl)benzamide] results in increased expression of THSD7B mRNA (PMID 27188386)
- [NOG protein co-treated with Valproic Acid co-treated with the compound co-treated with 4-(5-benzo(1,3)dioxol-5-yl-4-pyridin-2-yl-1H-imidazol-2-yl)benzamide] results in increased expression of TIFA mRNA (PMID 27188386)
- [NOG protein co-treated with Valproic Acid co-treated with the compound co-treated with 4-(5-benzo(1,3)dioxol-5-yl-4-pyridin-2-yl-1H-imidazol-2-yl)benzamide] results in increased expression of TIMM10 mRNA (PMID 27188386)
- [NOG protein co-treated with Valproic Acid co-treated with the compound co-treated with 4-(5-benzo(1,3)dioxol-5-yl-4-pyridin-2-yl-1H-imidazol-2-yl)benzamide] results in increased expression of TIPIN mRNA (PMID 27188386)
- [NOG protein co-treated with Valproic Acid co-treated with the compound co-treated with 4-(5-benzo(1,3)dioxol-5-yl-4-pyridin-2-yl-1H-imidazol-2-yl)benzamide] results in increased expression of TJP2 mRNA (PMID 27188386)
- [NOG protein co-treated with Valproic Acid co-treated with the compound co-treated with 4-(5-benzo(1,3)dioxol-5-yl-4-pyridin-2-yl-1H-imidazol-2-yl)benzamide] results in increased expression of TKTL1 mRNA (PMID 27188386)
- [NOG protein co-treated with Valproic Acid co-treated with the compound co-treated with 4-(5-benzo(1,3)dioxol-5-yl-4-pyridin-2-yl-1H-imidazol-2-yl)benzamide] results in increased expression of TLN2 mRNA (PMID 27188386)
- [NOG protein co-treated with Valproic Acid co-treated with the compound co-treated with 4-(5-benzo(1,3)dioxol-5-yl-4-pyridin-2-yl-1H-imidazol-2-yl)benzamide] results in increased expression of TLR3 mRNA (PMID 27188386)
- [NOG protein co-treated with Valproic Acid co-treated with the compound co-treated with 4-(5-benzo(1,3)dioxol-5-yl-4-pyridin-2-yl-1H-imidazol-2-yl)benzamide] results in increased expression of TMBIM6 mRNA (PMID 27188386)
- [NOG protein co-treated with Valproic Acid co-treated with the compound co-treated with 4-(5-benzo(1,3)dioxol-5-yl-4-pyridin-2-yl-1H-imidazol-2-yl)benzamide] results in increased expression of TMCC3 mRNA (PMID 27188386)
- [NOG protein co-treated with Valproic Acid co-treated with the compound co-treated with 4-(5-benzo(1,3)dioxol-5-yl-4-pyridin-2-yl-1H-imidazol-2-yl)benzamide] results in increased expression of TMCO4 mRNA (PMID 27188386)
- [NOG protein co-treated with Valproic Acid co-treated with the compound co-treated with 4-(5-benzo(1,3)dioxol-5-yl-4-pyridin-2-yl-1H-imidazol-2-yl)benzamide] results in increased expression of TMED5 mRNA (PMID 27188386)
- [NOG protein co-treated with Valproic Acid co-treated with the compound co-treated with 4-(5-benzo(1,3)dioxol-5-yl-4-pyridin-2-yl-1H-imidazol-2-yl)benzamide] results in increased expression of TMEFF2 mRNA (PMID 27188386)
- [NOG protein co-treated with Valproic Acid co-treated with the compound co-treated with 4-(5-benzo(1,3)dioxol-5-yl-4-pyridin-2-yl-1H-imidazol-2-yl)benzamide] results in increased expression of TMEM100 mRNA (PMID 27188386)
- [NOG protein co-treated with Valproic Acid co-treated with the compound co-treated with 4-(5-benzo(1,3)dioxol-5-yl-4-pyridin-2-yl-1H-imidazol-2-yl)benzamide] results in increased expression of TMEM107 mRNA (PMID 27188386)
- [NOG protein co-treated with Valproic Acid co-treated with the compound co-treated with 4-(5-benzo(1,3)dioxol-5-yl-4-pyridin-2-yl-1H-imidazol-2-yl)benzamide] results in increased expression of TMEM117 mRNA (PMID 27188386)
- [NOG protein co-treated with Valproic Acid co-treated with the compound co-treated with 4-(5-benzo(1,3)dioxol-5-yl-4-pyridin-2-yl-1H-imidazol-2-yl)benzamide] results in increased expression of TMEM125 mRNA (PMID 27188386)
- [NOG protein co-treated with Valproic Acid co-treated with the compound co-treated with 4-(5-benzo(1,3)dioxol-5-yl-4-pyridin-2-yl-1H-imidazol-2-yl)benzamide] results in increased expression of TMEM139 mRNA (PMID 27188386)
- [NOG protein co-treated with Valproic Acid co-treated with the compound co-treated with 4-(5-benzo(1,3)dioxol-5-yl-4-pyridin-2-yl-1H-imidazol-2-yl)benzamide] results in increased expression of TMEM144 mRNA (PMID 27188386)
- [NOG protein co-treated with Valproic Acid co-treated with the compound co-treated with 4-(5-benzo(1,3)dioxol-5-yl-4-pyridin-2-yl-1H-imidazol-2-yl)benzamide] results in increased expression of TMEM154 mRNA (PMID 27188386)
- [NOG protein co-treated with Valproic Acid co-treated with the compound co-treated with 4-(5-benzo(1,3)dioxol-5-yl-4-pyridin-2-yl-1H-imidazol-2-yl)benzamide] results in increased expression of TMEM163 mRNA (PMID 27188386)
- [NOG protein co-treated with Valproic Acid co-treated with the compound co-treated with 4-(5-benzo(1,3)dioxol-5-yl-4-pyridin-2-yl-1H-imidazol-2-yl)benzamide] results in increased expression of TMEM205 mRNA (PMID 27188386)
- [NOG protein co-treated with Valproic Acid co-treated with the compound co-treated with 4-(5-benzo(1,3)dioxol-5-yl-4-pyridin-2-yl-1H-imidazol-2-yl)benzamide] results in increased expression of TMEM243 mRNA (PMID 27188386)
- [NOG protein co-treated with Valproic Acid co-treated with the compound co-treated with 4-(5-benzo(1,3)dioxol-5-yl-4-pyridin-2-yl-1H-imidazol-2-yl)benzamide] results in increased expression of TMEM255A mRNA (PMID 27188386)
- [NOG protein co-treated with Valproic Acid co-treated with the compound co-treated with 4-(5-benzo(1,3)dioxol-5-yl-4-pyridin-2-yl-1H-imidazol-2-yl)benzamide] results in increased expression of TMEM30A mRNA (PMID 27188386)
- [NOG protein co-treated with Valproic Acid co-treated with the compound co-treated with 4-(5-benzo(1,3)dioxol-5-yl-4-pyridin-2-yl-1H-imidazol-2-yl)benzamide] results in increased expression of TMEM30B mRNA (PMID 27188386)
- [NOG protein co-treated with Valproic Acid co-treated with the compound co-treated with 4-(5-benzo(1,3)dioxol-5-yl-4-pyridin-2-yl-1H-imidazol-2-yl)benzamide] results in increased expression of TMEM37 mRNA (PMID 27188386)
- [NOG protein co-treated with Valproic Acid co-treated with the compound co-treated with 4-(5-benzo(1,3)dioxol-5-yl-4-pyridin-2-yl-1H-imidazol-2-yl)benzamide] results in increased expression of TMEM38B mRNA (PMID 27188386)
- [NOG protein co-treated with Valproic Acid co-treated with the compound co-treated with 4-(5-benzo(1,3)dioxol-5-yl-4-pyridin-2-yl-1H-imidazol-2-yl)benzamide] results in increased expression of TMEM53 mRNA (PMID 27188386)
- [NOG protein co-treated with Valproic Acid co-treated with the compound co-treated with 4-(5-benzo(1,3)dioxol-5-yl-4-pyridin-2-yl-1H-imidazol-2-yl)benzamide] results in increased expression of TMEM54 mRNA (PMID 27188386)
- [NOG protein co-treated with Valproic Acid co-treated with the compound co-treated with 4-(5-benzo(1,3)dioxol-5-yl-4-pyridin-2-yl-1H-imidazol-2-yl)benzamide] results in increased expression of TMEM62 mRNA (PMID 27188386)
- [NOG protein co-treated with Valproic Acid co-treated with the compound co-treated with 4-(5-benzo(1,3)dioxol-5-yl-4-pyridin-2-yl-1H-imidazol-2-yl)benzamide] results in increased expression of TMEM64 mRNA (PMID 27188386)
- [NOG protein co-treated with Valproic Acid co-treated with the compound co-treated with 4-(5-benzo(1,3)dioxol-5-yl-4-pyridin-2-yl-1H-imidazol-2-yl)benzamide] results in increased expression of TMEM74B mRNA (PMID 27188386)
- [NOG protein co-treated with Valproic Acid co-treated with the compound co-treated with 4-(5-benzo(1,3)dioxol-5-yl-4-pyridin-2-yl-1H-imidazol-2-yl)benzamide] results in increased expression of TMOD2 mRNA (PMID 27188386)
- [NOG protein co-treated with Valproic Acid co-treated with the compound co-treated with 4-(5-benzo(1,3)dioxol-5-yl-4-pyridin-2-yl-1H-imidazol-2-yl)benzamide] results in increased expression of TMPRSS11E mRNA (PMID 27188386)
- [NOG protein co-treated with Valproic Acid co-treated with the compound co-treated with 4-(5-benzo(1,3)dioxol-5-yl-4-pyridin-2-yl-1H-imidazol-2-yl)benzamide] results in increased expression of TMPRSS13 mRNA (PMID 27188386)
- [NOG protein co-treated with Valproic Acid co-treated with the compound co-treated with 4-(5-benzo(1,3)dioxol-5-yl-4-pyridin-2-yl-1H-imidazol-2-yl)benzamide] results in increased expression of TMPRSS2 mRNA (PMID 27188386)
- [NOG protein co-treated with Valproic Acid co-treated with the compound co-treated with 4-(5-benzo(1,3)dioxol-5-yl-4-pyridin-2-yl-1H-imidazol-2-yl)benzamide] results in increased expression of TMT1A mRNA (PMID 27188386)
- [NOG protein co-treated with Valproic Acid co-treated with the compound co-treated with 4-(5-benzo(1,3)dioxol-5-yl-4-pyridin-2-yl-1H-imidazol-2-yl)benzamide] results in increased expression of TMTC3 mRNA (PMID 27188386)
- [NOG protein co-treated with Valproic Acid co-treated with the compound co-treated with 4-(5-benzo(1,3)dioxol-5-yl-4-pyridin-2-yl-1H-imidazol-2-yl)benzamide] results in increased expression of TNFRSF10C mRNA (PMID 27188386)
- [NOG protein co-treated with Valproic Acid co-treated with the compound co-treated with 4-(5-benzo(1,3)dioxol-5-yl-4-pyridin-2-yl-1H-imidazol-2-yl)benzamide] results in increased expression of TNFRSF11A mRNA (PMID 27188386)
- [NOG protein co-treated with Valproic Acid co-treated with the compound co-treated with 4-(5-benzo(1,3)dioxol-5-yl-4-pyridin-2-yl-1H-imidazol-2-yl)benzamide] results in increased expression of TNFRSF12A mRNA (PMID 27188386)
- [NOG protein co-treated with Valproic Acid co-treated with the compound co-treated with 4-(5-benzo(1,3)dioxol-5-yl-4-pyridin-2-yl-1H-imidazol-2-yl)benzamide] results in increased expression of TNFRSF21 mRNA (PMID 27188386)
- [NOG protein co-treated with Valproic Acid co-treated with the compound co-treated with 4-(5-benzo(1,3)dioxol-5-yl-4-pyridin-2-yl-1H-imidazol-2-yl)benzamide] results in increased expression of TNFSF11 mRNA (PMID 27188386)
- [NOG protein co-treated with Valproic Acid co-treated with the compound co-treated with 4-(5-benzo(1,3)dioxol-5-yl-4-pyridin-2-yl-1H-imidazol-2-yl)benzamide] results in increased expression of TNFSF9 mRNA (PMID 27188386)
- [NOG protein co-treated with Valproic Acid co-treated with the compound co-treated with 4-(5-benzo(1,3)dioxol-5-yl-4-pyridin-2-yl-1H-imidazol-2-yl)benzamide] results in increased expression of TNIK mRNA (PMID 27188386)
- [NOG protein co-treated with Valproic Acid co-treated with the compound co-treated with 4-(5-benzo(1,3)dioxol-5-yl-4-pyridin-2-yl-1H-imidazol-2-yl)benzamide] results in increased expression of TNS1 mRNA (PMID 27188386)
- [NOG protein co-treated with Valproic Acid co-treated with the compound co-treated with 4-(5-benzo(1,3)dioxol-5-yl-4-pyridin-2-yl-1H-imidazol-2-yl)benzamide] results in increased expression of TOMM40L mRNA (PMID 27188386)
- [NOG protein co-treated with Valproic Acid co-treated with the compound co-treated with 4-(5-benzo(1,3)dioxol-5-yl-4-pyridin-2-yl-1H-imidazol-2-yl)benzamide] results in increased expression of TOMM5 mRNA (PMID 27188386)
- [NOG protein co-treated with Valproic Acid co-treated with the compound co-treated with 4-(5-benzo(1,3)dioxol-5-yl-4-pyridin-2-yl-1H-imidazol-2-yl)benzamide] results in increased expression of TOX2 mRNA (PMID 27188386)
- [NOG protein co-treated with Valproic Acid co-treated with the compound co-treated with 4-(5-benzo(1,3)dioxol-5-yl-4-pyridin-2-yl-1H-imidazol-2-yl)benzamide] results in increased expression of TOX mRNA (PMID 27188386)
- [NOG protein co-treated with Valproic Acid co-treated with the compound co-treated with 4-(5-benzo(1,3)dioxol-5-yl-4-pyridin-2-yl-1H-imidazol-2-yl)benzamide] results in increased expression of TP63 mRNA (PMID 27188386)
- [NOG protein co-treated with Valproic Acid co-treated with the compound co-treated with 4-(5-benzo(1,3)dioxol-5-yl-4-pyridin-2-yl-1H-imidazol-2-yl)benzamide] results in increased expression of TPCN2 mRNA (PMID 27188386)
- [NOG protein co-treated with Valproic Acid co-treated with the compound co-treated with 4-(5-benzo(1,3)dioxol-5-yl-4-pyridin-2-yl-1H-imidazol-2-yl)benzamide] results in increased expression of TPD52L1 mRNA (PMID 27188386)
- [NOG protein co-treated with Valproic Acid co-treated with the compound co-treated with 4-(5-benzo(1,3)dioxol-5-yl-4-pyridin-2-yl-1H-imidazol-2-yl)benzamide] results in increased expression of TPI1 mRNA (PMID 27188386)
- [NOG protein co-treated with Valproic Acid co-treated with the compound co-treated with 4-(5-benzo(1,3)dioxol-5-yl-4-pyridin-2-yl-1H-imidazol-2-yl)benzamide] results in increased expression of TPTE2P6 mRNA (PMID 27188386)
- [NOG protein co-treated with Valproic Acid co-treated with the compound co-treated with 4-(5-benzo(1,3)dioxol-5-yl-4-pyridin-2-yl-1H-imidazol-2-yl)benzamide] results in increased expression of TRABD2A mRNA (PMID 27188386)
- [NOG protein co-treated with Valproic Acid co-treated with the compound co-treated with 4-(5-benzo(1,3)dioxol-5-yl-4-pyridin-2-yl-1H-imidazol-2-yl)benzamide] results in increased expression of TRADD mRNA (PMID 27188386)
- [NOG protein co-treated with Valproic Acid co-treated with the compound co-treated with 4-(5-benzo(1,3)dioxol-5-yl-4-pyridin-2-yl-1H-imidazol-2-yl)benzamide] results in increased expression of TRAF3IP2 mRNA (PMID 27188386)
- [NOG protein co-treated with Valproic Acid co-treated with the compound co-treated with 4-(5-benzo(1,3)dioxol-5-yl-4-pyridin-2-yl-1H-imidazol-2-yl)benzamide] results in increased expression of TRAK2 mRNA (PMID 27188386)
- [NOG protein co-treated with Valproic Acid co-treated with the compound co-treated with 4-(5-benzo(1,3)dioxol-5-yl-4-pyridin-2-yl-1H-imidazol-2-yl)benzamide] results in increased expression of TRAPPC2L mRNA (PMID 27188386)
- [NOG protein co-treated with Valproic Acid co-treated with the compound co-treated with 4-(5-benzo(1,3)dioxol-5-yl-4-pyridin-2-yl-1H-imidazol-2-yl)benzamide] results in increased expression of TRBC1 mRNA (PMID 27188386)
- [NOG protein co-treated with Valproic Acid co-treated with the compound co-treated with 4-(5-benzo(1,3)dioxol-5-yl-4-pyridin-2-yl-1H-imidazol-2-yl)benzamide] results in increased expression of TRGC1 mRNA (PMID 27188386)
- [NOG protein co-treated with Valproic Acid co-treated with the compound co-treated with 4-(5-benzo(1,3)dioxol-5-yl-4-pyridin-2-yl-1H-imidazol-2-yl)benzamide] results in increased expression of TRHDE mRNA (PMID 27188386)
- [NOG protein co-treated with Valproic Acid co-treated with the compound co-treated with 4-(5-benzo(1,3)dioxol-5-yl-4-pyridin-2-yl-1H-imidazol-2-yl)benzamide] results in increased expression of TRIB3 mRNA (PMID 27188386)
- [NOG protein co-treated with Valproic Acid co-treated with the compound co-treated with 4-(5-benzo(1,3)dioxol-5-yl-4-pyridin-2-yl-1H-imidazol-2-yl)benzamide] results in increased expression of TRIM14 mRNA (PMID 27188386)
- [NOG protein co-treated with Valproic Acid co-treated with the compound co-treated with 4-(5-benzo(1,3)dioxol-5-yl-4-pyridin-2-yl-1H-imidazol-2-yl)benzamide] results in increased expression of TRIM25 mRNA (PMID 27188386)
- [NOG protein co-treated with Valproic Acid co-treated with the compound co-treated with 4-(5-benzo(1,3)dioxol-5-yl-4-pyridin-2-yl-1H-imidazol-2-yl)benzamide] results in increased expression of TRIM38 mRNA (PMID 27188386)
- [NOG protein co-treated with Valproic Acid co-treated with the compound co-treated with 4-(5-benzo(1,3)dioxol-5-yl-4-pyridin-2-yl-1H-imidazol-2-yl)benzamide] results in increased expression of TRIM69 mRNA (PMID 27188386)
- [NOG protein co-treated with Valproic Acid co-treated with the compound co-treated with 4-(5-benzo(1,3)dioxol-5-yl-4-pyridin-2-yl-1H-imidazol-2-yl)benzamide] results in increased expression of TRIM6 mRNA (PMID 27188386)
- [NOG protein co-treated with Valproic Acid co-treated with the compound co-treated with 4-(5-benzo(1,3)dioxol-5-yl-4-pyridin-2-yl-1H-imidazol-2-yl)benzamide] results in increased expression of TRIM9 mRNA (PMID 27188386)
- [NOG protein co-treated with Valproic Acid co-treated with the compound co-treated with 4-(5-benzo(1,3)dioxol-5-yl-4-pyridin-2-yl-1H-imidazol-2-yl)benzamide] results in increased expression of TRMT9B mRNA (PMID 27188386)
- [NOG protein co-treated with Valproic Acid co-treated with the compound co-treated with 4-(5-benzo(1,3)dioxol-5-yl-4-pyridin-2-yl-1H-imidazol-2-yl)benzamide] results in increased expression of TRNP1 mRNA (PMID 27188386)
- [NOG protein co-treated with Valproic Acid co-treated with the compound co-treated with 4-(5-benzo(1,3)dioxol-5-yl-4-pyridin-2-yl-1H-imidazol-2-yl)benzamide] results in increased expression of TRPA1 mRNA (PMID 27188386)
- [NOG protein co-treated with Valproic Acid co-treated with the compound co-treated with 4-(5-benzo(1,3)dioxol-5-yl-4-pyridin-2-yl-1H-imidazol-2-yl)benzamide] results in increased expression of TRPS1 mRNA (PMID 27188386)
- [NOG protein co-treated with Valproic Acid co-treated with the compound co-treated with 4-(5-benzo(1,3)dioxol-5-yl-4-pyridin-2-yl-1H-imidazol-2-yl)benzamide] results in increased expression of TSHZ1 mRNA (PMID 27188386)
- [NOG protein co-treated with Valproic Acid co-treated with the compound co-treated with 4-(5-benzo(1,3)dioxol-5-yl-4-pyridin-2-yl-1H-imidazol-2-yl)benzamide] results in increased expression of TSLP mRNA (PMID 27188386)
- [NOG protein co-treated with Valproic Acid co-treated with the compound co-treated with 4-(5-benzo(1,3)dioxol-5-yl-4-pyridin-2-yl-1H-imidazol-2-yl)benzamide] results in increased expression of TSPAN7 mRNA (PMID 27188386)
- [NOG protein co-treated with Valproic Acid co-treated with the compound co-treated with 4-(5-benzo(1,3)dioxol-5-yl-4-pyridin-2-yl-1H-imidazol-2-yl)benzamide] results in increased expression of TSPO mRNA (PMID 27188386)
- [NOG protein co-treated with Valproic Acid co-treated with the compound co-treated with 4-(5-benzo(1,3)dioxol-5-yl-4-pyridin-2-yl-1H-imidazol-2-yl)benzamide] results in increased expression of TTC29 mRNA (PMID 27188386)
- [NOG protein co-treated with Valproic Acid co-treated with the compound co-treated with 4-(5-benzo(1,3)dioxol-5-yl-4-pyridin-2-yl-1H-imidazol-2-yl)benzamide] results in increased expression of TTC39C mRNA (PMID 27188386)
- [NOG protein co-treated with Valproic Acid co-treated with the compound co-treated with 4-(5-benzo(1,3)dioxol-5-yl-4-pyridin-2-yl-1H-imidazol-2-yl)benzamide] results in increased expression of TTC3 mRNA (PMID 27188386)
- [NOG protein co-treated with Valproic Acid co-treated with the compound co-treated with 4-(5-benzo(1,3)dioxol-5-yl-4-pyridin-2-yl-1H-imidazol-2-yl)benzamide] results in increased expression of TTLL11 mRNA (PMID 27188386)
- [NOG protein co-treated with Valproic Acid co-treated with the compound co-treated with 4-(5-benzo(1,3)dioxol-5-yl-4-pyridin-2-yl-1H-imidazol-2-yl)benzamide] results in increased expression of TWIST1 mRNA (PMID 27188386)
- [NOG protein co-treated with Valproic Acid co-treated with the compound co-treated with 4-(5-benzo(1,3)dioxol-5-yl-4-pyridin-2-yl-1H-imidazol-2-yl)benzamide] results in increased expression of TXNL4B mRNA (PMID 27188386)
- [NOG protein co-treated with Valproic Acid co-treated with the compound co-treated with 4-(5-benzo(1,3)dioxol-5-yl-4-pyridin-2-yl-1H-imidazol-2-yl)benzamide] results in increased expression of UBASH3B mRNA (PMID 27188386)
- [NOG protein co-treated with Valproic Acid co-treated with the compound co-treated with 4-(5-benzo(1,3)dioxol-5-yl-4-pyridin-2-yl-1H-imidazol-2-yl)benzamide] results in increased expression of UBL3 mRNA (PMID 27188386)
- [NOG protein co-treated with Valproic Acid co-treated with the compound co-treated with 4-(5-benzo(1,3)dioxol-5-yl-4-pyridin-2-yl-1H-imidazol-2-yl)benzamide] results in increased expression of UCHL1 mRNA (PMID 27188386)
- [NOG protein co-treated with Valproic Acid co-treated with the compound co-treated with 4-(5-benzo(1,3)dioxol-5-yl-4-pyridin-2-yl-1H-imidazol-2-yl)benzamide] results in increased expression of UCHL3 mRNA (PMID 27188386)
- [NOG protein co-treated with Valproic Acid co-treated with the compound co-treated with 4-(5-benzo(1,3)dioxol-5-yl-4-pyridin-2-yl-1H-imidazol-2-yl)benzamide] results in increased expression of UCHL5 mRNA (PMID 27188386)
- [NOG protein co-treated with Valproic Acid co-treated with the compound co-treated with 4-(5-benzo(1,3)dioxol-5-yl-4-pyridin-2-yl-1H-imidazol-2-yl)benzamide] results in increased expression of UGGT2 mRNA (PMID 27188386)
- [NOG protein co-treated with Valproic Acid co-treated with the compound co-treated with 4-(5-benzo(1,3)dioxol-5-yl-4-pyridin-2-yl-1H-imidazol-2-yl)benzamide] results in increased expression of UGP2 mRNA (PMID 27188386)
- [NOG protein co-treated with Valproic Acid co-treated with the compound co-treated with 4-(5-benzo(1,3)dioxol-5-yl-4-pyridin-2-yl-1H-imidazol-2-yl)benzamide] results in increased expression of UGT2B28 mRNA (PMID 27188386)
- [NOG protein co-treated with Valproic Acid co-treated with the compound co-treated with 4-(5-benzo(1,3)dioxol-5-yl-4-pyridin-2-yl-1H-imidazol-2-yl)benzamide] results in increased expression of UGT3A1 mRNA (PMID 27188386)
- [NOG protein co-treated with Valproic Acid co-treated with the compound co-treated with 4-(5-benzo(1,3)dioxol-5-yl-4-pyridin-2-yl-1H-imidazol-2-yl)benzamide] results in increased expression of UGT8 mRNA (PMID 27188386)
- [NOG protein co-treated with Valproic Acid co-treated with the compound co-treated with 4-(5-benzo(1,3)dioxol-5-yl-4-pyridin-2-yl-1H-imidazol-2-yl)benzamide] results in increased expression of UHRF1 mRNA (PMID 27188386)
- [NOG protein co-treated with Valproic Acid co-treated with the compound co-treated with 4-(5-benzo(1,3)dioxol-5-yl-4-pyridin-2-yl-1H-imidazol-2-yl)benzamide] results in increased expression of UNC5C mRNA (PMID 27188386)
- [NOG protein co-treated with Valproic Acid co-treated with the compound co-treated with 4-(5-benzo(1,3)dioxol-5-yl-4-pyridin-2-yl-1H-imidazol-2-yl)benzamide] results in increased expression of UNC80 mRNA (PMID 27188386)
- [NOG protein co-treated with Valproic Acid co-treated with the compound co-treated with 4-(5-benzo(1,3)dioxol-5-yl-4-pyridin-2-yl-1H-imidazol-2-yl)benzamide] results in increased expression of UQCR10 mRNA (PMID 27188386)
- [NOG protein co-treated with Valproic Acid co-treated with the compound co-treated with 4-(5-benzo(1,3)dioxol-5-yl-4-pyridin-2-yl-1H-imidazol-2-yl)benzamide] results in increased expression of USP15 mRNA (PMID 27188386)
- [NOG protein co-treated with Valproic Acid co-treated with the compound co-treated with 4-(5-benzo(1,3)dioxol-5-yl-4-pyridin-2-yl-1H-imidazol-2-yl)benzamide] results in increased expression of USP18 mRNA (PMID 27188386)
- [NOG protein co-treated with Valproic Acid co-treated with the compound co-treated with 4-(5-benzo(1,3)dioxol-5-yl-4-pyridin-2-yl-1H-imidazol-2-yl)benzamide] results in increased expression of USP25 mRNA (PMID 27188386)
- [NOG protein co-treated with Valproic Acid co-treated with the compound co-treated with 4-(5-benzo(1,3)dioxol-5-yl-4-pyridin-2-yl-1H-imidazol-2-yl)benzamide] results in increased expression of USP28 mRNA (PMID 27188386)
- [NOG protein co-treated with Valproic Acid co-treated with the compound co-treated with 4-(5-benzo(1,3)dioxol-5-yl-4-pyridin-2-yl-1H-imidazol-2-yl)benzamide] results in increased expression of USP43 mRNA (PMID 27188386)
- [NOG protein co-treated with Valproic Acid co-treated with the compound co-treated with 4-(5-benzo(1,3)dioxol-5-yl-4-pyridin-2-yl-1H-imidazol-2-yl)benzamide] results in increased expression of USP48 mRNA (PMID 27188386)
- [NOG protein co-treated with Valproic Acid co-treated with the compound co-treated with 4-(5-benzo(1,3)dioxol-5-yl-4-pyridin-2-yl-1H-imidazol-2-yl)benzamide] results in increased expression of USP6NL mRNA (PMID 27188386)
- [NOG protein co-treated with Valproic Acid co-treated with the compound co-treated with 4-(5-benzo(1,3)dioxol-5-yl-4-pyridin-2-yl-1H-imidazol-2-yl)benzamide] results in increased expression of UTRN mRNA (PMID 27188386)
- [NOG protein co-treated with Valproic Acid co-treated with the compound co-treated with 4-(5-benzo(1,3)dioxol-5-yl-4-pyridin-2-yl-1H-imidazol-2-yl)benzamide] results in increased expression of VAMP5 mRNA (PMID 27188386)
- [NOG protein co-treated with Valproic Acid co-treated with the compound co-treated with 4-(5-benzo(1,3)dioxol-5-yl-4-pyridin-2-yl-1H-imidazol-2-yl)benzamide] results in increased expression of VAMP8 mRNA (PMID 27188386)
- [NOG protein co-treated with Valproic Acid co-treated with the compound co-treated with 4-(5-benzo(1,3)dioxol-5-yl-4-pyridin-2-yl-1H-imidazol-2-yl)benzamide] results in increased expression of VASH2 mRNA (PMID 27188386)
- [NOG protein co-treated with Valproic Acid co-treated with the compound co-treated with 4-(5-benzo(1,3)dioxol-5-yl-4-pyridin-2-yl-1H-imidazol-2-yl)benzamide] results in increased expression of VCAN mRNA (PMID 27188386)
- [NOG protein co-treated with Valproic Acid co-treated with the compound co-treated with 4-(5-benzo(1,3)dioxol-5-yl-4-pyridin-2-yl-1H-imidazol-2-yl)benzamide] results in increased expression of VDR mRNA (PMID 27188386)
- [NOG protein co-treated with Valproic Acid co-treated with the compound co-treated with 4-(5-benzo(1,3)dioxol-5-yl-4-pyridin-2-yl-1H-imidazol-2-yl)benzamide] results in increased expression of VGLL1 mRNA (PMID 27188386)
- [NOG protein co-treated with Valproic Acid co-treated with the compound co-treated with 4-(5-benzo(1,3)dioxol-5-yl-4-pyridin-2-yl-1H-imidazol-2-yl)benzamide] results in increased expression of VGLL3 mRNA (PMID 27188386)

Compound: dorsomorphin (MeSH C516138)
